# KLHL7
Organism: Homo sapiens
Identifier: Q8IXQ5
Protein name: Kelch-like protein 7

Regulation collected from pathway and interaction resources:
1. Binding partners, no direction known: CUL3 [HINT, IntAct; PMID 21828050, 30190310, 33961781, 34591642]

Intercellular roles and location: intracellular